Equation: a 2'-deoxyribonucleoside 3'-phosphate + H2O = a 2'-deoxyribonucleoside + phosphate
Left side:
- a 2'-deoxyribonucleoside 3'-phosphate [2'-deoxynucleoside 3'-monophosphate(2−)]: CHEBI:131705; formula C5H8O6PR, charge -2; SMILES *[C@H]1C[C@H](OP(=O)([O-])[O-])[C@@H](CO)O1
- H2O [water]: CHEBI:15377; formula H2O, charge 0; SMILES O
Right side:
- a 2'-deoxyribonucleoside [2'-deoxyribonucleoside]: CHEBI:18274; formula C5H9O3R, charge 0; SMILES *[C@H]1C[C@H](O)[C@@H](CO)O1
- phosphate [hydrogenphosphate]: CHEBI:43474; formula HO4P, charge -2; SMILES O=P([O-])([O-])O
Reaction SMILES (left to right): *[C@H]1C[C@H](OP(=O)([O-])[O-])[C@@H](CO)O1.[H]O[H]>>*[C@H]1C[C@H](O)[C@@H](CO)O1.O=P([O-])([O-])O
Status: approved, chemically balanced.
Specific form of: a phosphate monoester + H2O = an alcohol + phosphate (RHEA:15017)

Enzymes curated in Swiss-Prot (1 proteins, 1 organisms):
- Enterobacteria phage T4 (Bacteriophage T4): pseT (P06855; experimental; PMID:199248)

Literature: PMID:4289819, PMID:199248

Enzyme classification: EC 3.1.3.34, deoxynucleotide 3'-phosphatase
Gene Ontology function: GO:0047846 deoxynucleotide 3'-phosphatase activity
Cross-references: EcoCyc DEOXYNUCLEOTIDE-3-PHOSPHATASE-RXN; MetaCyc DEOXYNUCLEOTIDE-3-PHOSPHATASE-RXN; KEGG R02751
Rhea entry RHEA:10092.
